Relations of Homo sapiens SYNGR4 in Comparative Toxicogenomics Database, through Pathway Commons
This database curates links between chemicals and genes. Its gene-to-gene pairs are inferred by rule, often only because both genes are linked to the same chemical, so the cited papers may not show a direct effect.

SYNGR4 has its state changed by CXCL8 [PMID 25435355, 28238931]; HSPA1A [PMID 25435355, 31730894].
SYNGR4 is affected by Aflatoxin B2 alpha [PMID 30157460]; CGP 52608 [PMID 28238834]; N(alpha)-methyl-L-tryptophan [PMID 31054353]; Resveratrol [PMID 23557933]; aflatoxin B1 [PMID 30157460]; benzo[a]pyrene [PMID 25435355]; bisphenol A [PMID 25181051, 30816183, 31715268, 32528016]; silicon dioxide [PMID 25895662]; tamoxifen [PMID 15590111]; valproic acid [PMID 29154799].
SYNGR4 is in a complex with RORA.